mmu-miR-3472
Mus musculus, miRTarBase

Content: experimentally tested microRNA to target interactions; genes are those of the organism named

Weak evidence from HITS-CLIP, PMID 23142080 (3):
- Csmd1 (CUB and Sushi multiple domains 1)
- Eid1 (EP300 interacting inhibitor of differentiation 1)
- Rbm34 (RNA binding motif protein 34)

Weak evidence from HITS-CLIP, PMID 23597149 (1):
- Pigyl (phosphatidylinositol glycan anchor biosynthesis, class Y-like)

Weak evidence from HITS-CLIP, PMID 25083871 (7):
Ccdc77, Cntln, Lhx6, Rhobtb1, Steap3, Tes, Tmppe
